Proposed model of TFC pyroptosis in excessive iodine-promoted HT
Excessive Iodine Promotes Pyroptosis of Thyroid Follicular Epithelial Cells in Hashimoto's Thyroiditis Through the ROS-NF-κB-NLRP3 Pathway. Jiameng Liu, et al. Front Endocrinol (Lausanne). 2019;10:778. PMC6880659, F5

Proposed model of TFC pyroptosis in excessive iodine-promoted HT. Excessive iodine enters TFCs and induces the production of ROS, which activates NF-κB signaling and increases GSDMD-FL. In addition, the NLRP3 inflammasome is activated by NF-κB signaling, leading to GSDMD-FL cleavage into GSDMD-N, which triggers pore formation in the membrane and the release of mature IL-1β from cells, causing a sterile inflammatory response and further contributing to pyroptotic cell death and the subsequent promotion of HT.

Automatic matches of the figure's words to Homo sapiens gene names (unchecked): IL1B, NLRP3, GSDMD
